Defective SLC24A1 causes congenital stationary night blindness 1D (CSNB1D)

Organism: Homo sapiens
Source: Reactome R-HSA-5619077

Part of: SLC transporter disorders

Five members of the NCKX (SLC24) family are all able to exchange one Ca2+ and one K+ for four Na+. SLC24A1 encodes an exchanger protein NCKX1 which is the most extensively studied member and is highly expressed in the eye. The light-induced lowering of calcium by efflux via this protein plays a key role in the process of light adaptation (Schnetkamp 2013). Defects in SLC24A1 can cause congenital stationary night blindness 1D (CSNB1D), an autosomal recessive, non-progressive retinal disorder characterised by impaired night vision and characterised by a Riggs-type of electroretinogram (Riazuddin et al. 2010).
PMID: 23506883, 20850105

Steps:

Step 1. Defective SLC24A1 does not exchange extracellular 4Na+ for cytosolic Ca2+, K+
SLC24A1 encodes an exchanger protein NCKX1 which is the most extensively studied SLC24 member and is highly expressed in the eye. All family members are able to exchange one Ca2+ and one K+ for four Na+. The light-induced lowering of calcium by efflux via this protein plays a key role in the process of light adaptation. Defects in SLC24A1 can cause congenital stationary night blindness 1D (CSNB1D), an autosomal recessive, non-progressive retinal disorder characterised by impaired night vision and characterised by a Riggs-type of electroretinogram. CSNB1D can be caused by the frameshift mutation F538Cfs*23. It resides in the fourth transmembrane that is one of two proposed ion exchanger domains of SLC24A1 (Riazuddin et al. 2010).
Failed reaction: it does not take place, and no products form. Normal inputs: Ca2+ [cytosol] + 4 Na+ [extracellular region] + K+ [cytosol]
Defective catalyst: SLC24A1 F538Cfs*23 [plasma membrane], lacking its normal calcium, potassium:sodium antiporter activity
Where:
  SLC24A1 F538Cfs*23: with Replacement of residues 538 to 559 by CHWHLFPLLPRDPQPHLVALIP
PMID: 20850105

Participating genes (1): SLC24A1